OSBPL3 (Homo sapiens): relations recorded in Comparative Toxicogenomics Database
This database curates links between chemicals and genes. Its gene-to-gene pairs are inferred by rule, often only because both genes are linked to the same chemical, so the cited papers may not show a direct effect.

OSBPL3 has its expression controlled by ESR1 [PMID 19059307]; ESR2 [PMID 19059307]; INS [PMID 28628672]; NOG [PMID 27188386]; PPARA [PMID 19710929].
OSBPL3 is affected by (-)-epigallocatechin 3-gallate [PMID 22079256]; 2-palmitoylglycerol [PMID 37199045]; 3-isobutyl-1-methyl-7H-xanthine [PMID 28628672]; FR900359 [PMID 37730182]; N(alpha)-methyl-L-tryptophan [PMID 31054353]; Resveratrol [PMID 26667767]; S-(1,2-dichlorovinyl)-L-cysteine [PMID 35811015]; Zinc deficiency [PMID 18593933]; acrolein [PMID 32699268, 32845096]; acrylamide [PMID 32763439]; aflatoxin B1 [PMID 21641981, 27153756]; all-trans-retinoic acid [PMID 33167477]; alpha-pinene [PMID 32699268]; aristolochic acid A [PMID 33212167]; atrazine [PMID 22378314]; benzo[a]pyrene [PMID 19770486, 20064835, 25908611, 26238291, 27901495]; benzo[a]pyrene diol epoxide I [PMID 19150397]; bisphenol A [PMID 28628672, 36232920]; caffeine [PMID 35688186]; copper(II) sulfate [PMID 19549813]; cyclosporin A [PMID 25562108, 27989131]; dexamethasone [PMID 28628672]; dicrotophos [PMID 28302478]; dorsomorphin [PMID 27188386]; doxorubicin [PMID 25529476, 29803840].
OSBPL3 is affected by formaldehyde [PMID 23649840]; indometacin [PMID 28628672]; ivermectin [PMID 32959892]; lipopolysaccharide [PMID 26667767, 35811015]; mercury dibromide [PMID 26272509, 27188386]; methylmercury chloride [PMID 28001369]; nickel atom [PMID 25583101]; ozone [PMID 32699268, 32845096]; paracetamol [PMID 22230336]; phenylmercury acetate [PMID 26272509, 27188386]; pirinixic acid [PMID 19710929]; potassium chromate [PMID 22079256]; quercetin [PMID 21632981, 35688186]; raloxifene hydrochloride [PMID 19059307]; sunitinib [PMID 31533062]; tamoxifen [PMID 19059307]; triclosan [PMID 30510588]; valproic acid [PMID 19101580, 23179753, 24383497, 24935251, 25979313, 26272509 and 2 more]; volatile organic compound [PMID 32699268]; vorinostat [PMID 27188386].